Organism: Saccharomyces cerevisiae S288C
Location: Membrane; Multi-pass membrane protein
General function: Involved in inorganic phosphate transmembrane transporter activity
Specific function: Sodium-phosphate symporter. Active in early growth phase

Metabolites:
hydron

Gene Ontology:
Component: cell part; membrane
Function: transporter activity; transmembrane transporter activity; substrate-specific transmembrane transporter activity; ion transmembrane transporter activity; anion transmembrane transporter activity; inorganic anion transmembrane transporter activity; phosphate transmembrane transporter activity; inorganic phosphate transmembrane transporter activity
Process: establishment of localization; transport; ion transport; anion transport; inorganic anion transport; phosphate transport

References:
PMID 7813418, PMID 9671031

Protein: Phosphate permease PHO89 (PHO89, YBR296C, UniProt P38361); also called Na(+)/Pi cotransporter PHO89